Glutamate synthase [NADPH] large chain (gltB, b3212, UniProt P09831); also called Glutamate synthase subunit alpha, GLTS alpha chain, NADPH-GOGAT

Organism: Escherichia coli K-12 MG1655
EC: 1.4.1.13
General function: Involved in catalytic activity
Specific function: 2 L-glutamate + NADP(+) = L-glutamine + 2- oxoglutarate + NADPH

Pathways:
Alanine, aspartate and glutamate metabolism (ec00250); Metabolic pathways (eco01100); Microbial metabolism in diverse environments (ec01120); Nitrogen metabolism (ec00910)

Reactions:
2 L-Glutamic acid + NADP + 2 L-Glutamate => L-Glutamine + NADPH + Hydrogen ion + Oxoglutaric acid
L-Glutamine + Oxoglutaric acid + NADPH + Hydrogen ion => 2 L-Glutamic acid + NADP + 2 L-Glutamate

Metabolites:
alpha-Ketoglutarate; Ammonia; Hydrogen ion; L-Glutamate; L-Glutamine; NAD; NADH; NADP; NADPH; Oxoglutaric acid; Water

Gene Ontology:
Function: catalytic activity; glutamate synthase activity; oxidoreductase activity; oxidoreductase activity, acting on the CH-NH2 group of donors
Process: cellular amino acid and derivative metabolic process; cellular amino acid metabolic process; cellular metabolic process; glutamate biosynthetic process; glutamate metabolic process; glutamine family amino acid metabolic process; metabolic process; nitrogen compound metabolic process; oxidation reduction

References:
PMID 9278503, PMID 2643092, PMID 16738553, PMID 3326786, PMID 1673677